MNXR171615: reaction in the MetaNetX namespace

Reaction: UDP + H(+) + myricetin 3-O-[beta-D-glucosyl-(1->2)-alpha-L-rhamnoside] = UDP-alpha-D-glucose + myricetin 3-O-alpha-L-rhamnoside
Mass and charge balanced.
Compounds:
- UDP (MNXM1102128; chebi:58223), C9H11N2O12P2, charge -3, SMILES O=C1C=CN([C@@H]2O[C@H](COP(=O)([O-])OP(=O)([O-])[O-])[C@@H](O)[C@H]2O)C(=O)N1
- H(+) (MNXM1; mnx:PROTON), H, charge 1, SMILES [H+]
- myricetin 3-O-[beta-D-glucosyl-(1->2)-alpha-L-rhamnoside] (MNXM747712; chebi:144429), C27H29O17, charge -1, SMILES C[C@@H]1O[C@@H](OC2=C(C3=CC(O)=C(O)C(O)=C3)OC3=C(C2=O)C(O)=CC([O-])=C3)[C@H](O[C@@H]2O[C@H](CO)[C@@H](O)[C@H](O)[C@H]2O)[C@H](O)[C@H]1O
- UDP-alpha-D-glucose (MNXM1364019; chebi:58885), C15H22N2O17P2, charge -2, SMILES O=C1C=CN([C@@H]2O[C@H](COP(=O)([O-])OP(=O)([O-])O[C@H]3O[C@H](CO)[C@@H](O)[C@H](O)[C@H]3O)[C@@H](O)[C@H]2O)C(=O)N1
- myricetin 3-O-alpha-L-rhamnoside (MNXM1370956; chebi:144432), C21H19O12, charge -1, SMILES C[C@@H]1O[C@@H](OC2=C(C3=CC(O)=C(O)C(O)=C3)OC3=C(C2=O)C(O)=CC([O-])=C3)[C@H](O)[C@H](O)[C@H]1O

The same reaction in each source database:
- Rhea 61148: myricetin 3-O-alpha-L-rhamnoside + UDP-alpha-D-glucose = myricetin 3-O-[beta-D-glucosyl-(1->2)-alpha-L-rhamnoside] + UDP + H(+)
